Relations of Homo sapiens MALT1 in PhosphoSitePlus, through Pathway Commons

MALT1 has its phosphorylation controlled by CSNK1A1 [PMID 31644910].